LYVE1: pathway-derived functional interactions
Reactome functional interaction network. Organism: Homo sapiens.

- LYVE1 is functionally linked, without direction, to [same complex, shared input] CHP1, HYAL2, SLC9A1.